Reaction: (2E)-butenoyl-CoA + 4 H(+) = Cyclopropanecarboxyl-CoA
Mass and charge balanced.
Compounds:
- (2E)-butenoyl-CoA (MNXM1363936; chebi:57332), C25H36N7O17P3S, charge -4, SMILES C/C=C/C(=O)SCCNC(=O)CCNC(=O)[C@H](O)C(C)(C)COP(=O)([O-])OP(=O)([O-])OC[C@H]1O[C@@H](N2C=NC3=C2N=CN=C3N)[C@H](O)[C@@H]1OP(=O)([O-])[O-]
- H(+) (MNXM1; mnx:PROTON), H, charge 1, SMILES [H+]
- Cyclopropanecarboxyl-CoA (MNXM739696; keggC:C16268), C25H40N7O17P3S, charge 0, SMILES CC(C)(COP(=O)(O)OP(=O)(O)OC[C@H]1O[C@@H](N2C=NC3=C2N=CN=C3N)[C@H](O)[C@@H]1OP(=O)(O)O)[C@@H](O)C(=O)NCCC(=O)NCCSC(=O)C1CC1

The same reaction in each source database:
- KEGG: Cyclopropanecarboxyl-CoA <=> Crotonoyl-CoA
- ModelSEED: Cyclopropanecarboxyl-CoA = Crotonyl-CoA

Names: R07829
EC numbers: 5.5.1.-
Source identifiers: KEGG R07829, ModelSEED rxn07620
MetaNetX MNXR111414
